Organism: Mus musculus

Ligands in cell-cell communication lists:
Nrxn1 (Neurexin-1): listed by Baccin 2020; most lists have ligand and receptor the other way round; membrane ligand; curators' verdict: incorrect

Receptor: Sytl3
Protein name: Synaptotagmin-like protein 3